Review of Twenty Years of Research on the Regulation of Signaling Pathways by Natural Products in Breast Cancer
A Review of Twenty Years of Research on the Regulation of Signaling Pathways by Natural Products in Breast Cancer. Muhammad Naeem, et al. Molecules. 2022 Jun;27(11):3412. PMC9182524, F3

The schematic representation of the PI3K/Akt/mTOR signaling pathway in BC. VEGF: vascular endothelial growth factor; NF-κB: nuclear factor kappa-B; EGF(R): epidermal growth factor (receptor); mTOR: mammalian target of rapamycin; PDK1/2: 3-phosphoinositide-dependent kinase-1/2; PI3K: phosphatidylinositol 3-kinase; MMP: matrix metalloprotein; PIP-3: phosphatidylinositol (3,4,5)-trisphosphate; Bcl-2: B-cell lymphoma 2; mTORC-2: mTOR complex 2; VRGF: vascular endothelial growth factor; Bad: Bcl-2 antagonist of cell death. This figure is reproduced from Dong et al. [] (Creative Commons Attribution License (CC BY 4.0)).

Automatic matches of the figure's words to Homo sapiens gene names (unchecked): PTEN, PGK1, BAD
